formononetin
organism not stated, Comparative Toxicogenomics Database, MeSH C007768

Formononetin results in increased activity of protein:
- RORA, RORC (PMID 25583575)
- PPARG (PMID 19924040)

Interactions in context:
- [formononetin results in increased activity of RORA protein] which results in increased expression of IL17A mRNA (PMID 25583575)
- [formononetin results in increased activity of RORC protein] which results in increased expression of IL17A mRNA (PMID 25583575)
